# Calcium sensing receptor (CASR) related disease
KEGG disease H00245
Category: Inherited metabolic disorder

The mutations in the CASR gene which expresses in the parathyroid hormone producing chief cells of the parathyroid gland and the cells lining the kidney tubule affect calcium homeostasis. Loss-of-function mutations in the CASR gene are responsible for familial hypocalciuric hypercalcemia (FHH1) and for neonatal severe hyperparathyroidism (NSHPT). FHH1 is caused by homozygous mutations and characterized by benign symptoms with mild hypercalcaemia, whereas NSHPT is caused by homozygous mutations and characterized by more severe ones with severe hypercalcaemia and hyperparathyroid bone disease. Gain-of-function mutations are responsible for autosomal dominant hypocalcemia (ADH) that characterized by seizures in infancy, moderate hypocalcaemia and, absolute hypercalciuria.

## Genes
CASR (calcium sensing receptor)

## Pathways
NOD-like receptor signaling pathway (hsa04621)
Parathyroid hormone synthesis, secretion and action (hsa04928)

## Subgroups
Familial hypocalciuric hypercalcemia (FHH1)
Familial hypercalciuric hypocalcemia
Neonatal severe hyperparathyroidism (NSHPT)
Autosomal dominant hypocalcemia (ADH)

## Classification
Human diseases in ICD-11 classification > 05 Endocrine, nutritional or metabolic diseases > Metabolic disorders > Disorders of metabolite absorption or transport > 5C64  Disorders of mineral absorption or transport

## Cross-references
ICD-11: 5C64.5
MeSH: C537145 C563375 C562783
OMIM: 145980 239200 146200 601198

## References
Egbuna OI and Brown EM. Hypercalcaemic and hypocalcaemic conditions due to calcium-sensing receptor mutations. Best Pract Res Clin Rheumatol 22:129-48 (2008) doi:10.1016/j.berh.2007.11.006
Heath DA. Familial hypocalciuric hypercalcemia. Rev Endocr Metab Disord 1:291-6 (2000) doi:10.1023/A:1026566418011
Brown EM. Familial hypocalciuric hypercalcemia and other disorders with resistance to extracellular calcium. Endocrinol Metab Clin North Am 29:503-22 (2000) doi:10.1016/S0889-8529(05)70148-1
Hendy GN et al. Mutations of the calcium-sensing receptor (CASR) in familial hypocalciuric hypercalcemia, neonatal severe hyperparathyroidism, and autosomal dominant hypocalcemia.
